L-methionine biosynthesis via de novo pathway in Mus musculus (Mouse)

Class: Amino-acid biosynthesis

Sub-pathway: L-methionine from L-homocysteine (BhmT route)
Step 1 of 1: Betaine--homocysteine S-methyltransferase 1, gene Bhmt, UniProt O35490, EC 2.1.1.5
  L-homocysteine + glycine betaine => N,N-dimethylglycine + L-methionine [RHEA:22336]
  Cofactors: Zn(2+)
  Location: Cytoplasm, cytosol. Nucleus
  Function: Involved in the regulation of homocysteine metabolism. Converts betaine and homocysteine to dimethylglycine and methionine, respectively. This reaction is also required for the irreversible oxidation of choline.
  Evidence for the pathway: by similarity
Step 1 of 1: S-methylmethionine--homocysteine S-methyltransferase BHMT2, gene Bhmt2, UniProt Q91WS4, EC 2.1.1.10
  S-methyl-L-methionine + L-homocysteine = 2 L-methionine + H(+) [RHEA:26337] PMID:18230605
  Cofactors: Zn(2+)

Sub-pathway: L-methionine from L-homocysteine (MetH route)
Step 1 of 1: Methionine synthase, gene Mtr, UniProt A6H5Y3, EC 2.1.1.13
  (6S)-5-methyl-5,6,7,8-tetrahydrofolate + L-homocysteine => (6S)-5,6,7,8-tetrahydrofolate + L-methionine [RHEA:11172]
  Cofactors: methylcob(III)alamin, Zn(2+)
  Location: Cytoplasm
  Evidence for the pathway: by similarity
